A KEGG ortholog group

Functional classification:
* KEGG Orthology (KO) > Brite Hierarchies > Protein families: genetic information processing > Ribosome biogenesis
* Ribosome biogenesis > Eukaryotic type > 90S particles > U3 small nucleolar RNA-associated proteins

The ortholog described above: U3 small nucleolar ribonucleoprotein protein LCP5
KEGG ortholog K14765
Symbol: NGDN, LCP5

Genes in model organisms:
* Homo sapiens (human): NGDN
* Mus musculus (house mouse): Ngdn
* Drosophila melanogaster (fruit fly): CG11030
* Caenorhabditis elegans (nematode): lpd-2
* Saccharomyces cerevisiae (budding yeast): LCP5
* Arabidopsis thaliana (thale cress): AT1G07840
* Rattus norvegicus (rat): Ngdn
* Danio rerio (zebrafish): ngdn
* Schizosaccharomyces pombe (fission yeast): lcp5
* Oryza sativa japonica (Japanese rice): P0470A12.8

References:
* Wiederkehr T et al. Synthetic lethal interactions with conditional poly(A) polymerase alleles identify LCP5, a gene involved in 18S rRNA maturation. RNA 4:1357-72 (1998) PMID:9814757
* Jung MY et al. Translational control by neuroguidin, a eukaryotic initiation factor 4E and CPEB binding protein. Mol Cell Biol 26:4277-87 (2006) doi:10.1128/MCB.02470-05
